MNXR149300: 3beta-hydroxy-4beta-methyl-5alpha-cholest-7-ene-4alpha-carbaldehyde,ferrocytochrome-b5:oxygen oxidoreductase (hydroxylating)

Reaction: (3S,4S,5R,10R,13R,14R,17R)-3-Hydroxy-4,10,13-trimethyl-17-[(2R)-6-methylheptan-2-yl]-1,2,3,5,6,9,11,12,14,15,16,17-dodecahydrocyclopenta[a]phenanthrene-4-carbaldehyde + 2 Ferrocytochrome b5 + O2 = 2 Ferricytochrome b5 + 4alpha-carboxy-4beta-methyl-5alpha-cholest-7-ene-3beta-ol + H2O
Not balanced or not checked.
Compounds:
- (3S,4S,5R,10R,13R,14R,17R)-3-Hydroxy-4,10,13-trimethyl-17-[(2R)-6-methylheptan-2-yl]-1,2,3,5,6,9,11,12,14,15,16,17-dodecahydrocyclopenta[a]phenanthrene-4-carbaldehyde (MNXM726157; chebi:181948), C29H48O2, charge 0, SMILES CC(C)CCC[C@@H](C)[C@H]1CC[C@H]2C3=CC[C@H]4[C@](C)(C=O)[C@@H](O)CC[C@]4(C)C3CC[C@]12C
- Ferrocytochrome b5 (MNXM726616; keggC:C00999)
- O2 (MNXM735438; chebi:15379), O2, charge 0, SMILES O=O
- Ferricytochrome b5 (MNXM726598; keggC:C00996)
- 4alpha-carboxy-4beta-methyl-5alpha-cholest-7-ene-3beta-ol (MNXM740839; chebi:58387), C29H47O3, charge -1, SMILES CC(C)CCC[C@@H](C)[C@H]1CC[C@H]2C3=CC[C@@H]4[C@](C)(CC[C@H](O)[C@@]4(C)C(=O)[O-])[C@H]3CC[C@]12C
- H2O (WATER; mnx:WATER), H2O, charge 0, SMILES [H]O[H]
EC numbers: 1.14.18.9 (4alpha-methylsterol monooxygenase)

The same reaction in each source database:
- KEGG R05734 (3beta-hydroxy-4beta-methyl-5alpha-cholest-7-ene-4alpha-carbaldehyde,ferrocytochrome-b5:oxygen oxidoreductase (hydroxylating)): 3beta-Hydroxy-4beta-methyl-5alpha-cholest-7-ene-4alpha-carbaldehyde + 2 Ferrocytochrome b5 + Oxygen + 2 H+ <=> 3beta-Hydroxy-4beta-methyl-5alpha-cholest-7-ene-4alpha-carboxylate + 2 Ferricytochrome b5 + H2O
